Regulon: CelR regulon
Organism: Jonesia denitrificans DSM 20603
Source: RegPrecise 3
Regulator type: Transcription factor
Size: 5 genes in 1 operons
Method: comparative genomics reconstruction; positions are relative to the first gene's start codon
Biological process: Cellobiose utilization
Effector: Cellobiose
Regulator family: LacI
Regulator locus tag: Jden_1878
Regulog: CelR - Micrococcineae

Regulated operons:
Operon cebE-cebF-cebG-bglC-celR
  Sites: CGGTGGGAACGTTCCCACCG at -340 (score 6.1); AGGTGGAAACGCTCCCACGC at -158 (score 5.3); CGGTGGGAGCGCTACCAGAA at -124 (score 5.6)
  cebE (Jden_1882): Cellobiose specific ABC transporter, substrate-binding protein
  cebF (Jden_1881): Cellobiose specific ABC transporter, permease protein 1
  cebG (Jden_1880): Cellobiose specific ABC transporter, permease protein 2
  bglC (Jden_1879): Beta-glucosidase (EC 3.2.1.21)
  celR (Jden_1878): Cellobiose utilization transcriptional regulator CelR, LacI family
